MNXR195502: 2C-methyl-D-erythritol 2,4 cyclodiphosphate dehydratase

Reaction: 2-C-methyl-D-erythritol 2,4-cyclic diphosphate (MNXM1168) = 1-hydroxy-2-methyl-2-(E)-butenyl 4-diphosphate (MNXM1370497) + H2O (WATER)
Not balanced or not checked.
Compounds:
- 2-C-methyl-D-erythritol 2,4-cyclic diphosphate (MNXM1168; chebi:58483), C5H10O9P2, charge -2, SMILES C[C@@]1(CO)OP(=O)([O-])OP(=O)([O-])OC[C@H]1O
- 1-hydroxy-2-methyl-2-(E)-butenyl 4-diphosphate (MNXM1370497; biggM:h2mb4p), C5H10O8P2, charge -2, SMILES CC(=CCOP(=O)([O-])OP(=O)([O-])O)CO
- H2O (WATER; mnx:WATER), H2O, charge 0, SMILES [H]O[H]

The same reaction in each source database:
- BiGG MECDPDH (2C-methyl-D-erythritol 2,4 cyclodiphosphate dehydratase): 1-hydroxy-2-methyl-2-(E)-butenyl 4-diphosphate + H2O H2O = 2-C-methyl-D-erythritol 2,4-cyclodiphosphate + H+
